Reaction: (4Z,7Z,10Z,13Z,16Z,19Z)-docosahexaenoate (MNXM7161) [side 1] = (4Z,7Z,10Z,13Z,16Z,19Z)-docosahexaenoate (MNXM7161) [side 2]
Mass and charge balanced. Transport between compartments.
Compounds:
- (4Z,7Z,10Z,13Z,16Z,19Z)-docosahexaenoate (MNXM7161; chebi:77016), C22H31O2, charge -1, SMILES CC/C=C\C/C=C\C/C=C\C/C=C\C/C=C\C/C=C\CCC(=O)[O-]

The same reaction in each source database:
- BiGG: Cervonic acid, C22:6 n-3 [cytosol] = Cervonic acid, C22:6 n-3 [lysosome]
- BiGG: Cervonic acid, C22:6 n-3 [cytosol] = Cervonic acid, C22:6 n-3 [extracellular]
- BiGG: Cervonic acid, C22:6 n-3 [model boundary] = Cervonic acid, C22:6 n-3 [extracellular]
- BiGG: Cervonic acid, C22:6 n-3 [model boundary] = Cervonic acid, C22:6 n-3 [cytosol]
- VMH: cervonic acid, C22:6 n-3 [cytosol] => cervonic acid, C22:6 n-3 [extracellular]
- VMH: cervonic acid, C22:6 n-3 [lysosome] => cervonic acid, C22:6 n-3 [cytosol]
- VMH: cervonic acid, C22:6 n-3 [extracellular] => cervonic acid, C22:6 n-3 [cytosol]

Names: Intracellular Transport of Cervonic Acid, C22:6 N-3; Fatty acid transport via diffusion; NC22:6 exchange; Sink for Cervonic Acid, C22:6 N-3

Source identifiers: BiGG CRVNCtl, BiGG CRVNCtr, BiGG EX_crvnc_e, BiGG SK_crvnc_c, VMH CE0328te, VMH CRVNCtl, VMH CRVNCtr
MetaNetX MNXR96919
